GNA11 (Homo sapiens): relations recorded in NCI Pathway Interaction Database
Pathway Commons derived these pairs by rule from the database's reactions. Any PMIDs belong to those reactions, and may not test the pair.

GNA11 catalyses a step that follows the step catalysed by PIP5K1A [PMID 1319997, 1333955, 1644792, 2550068, 2558572, 2841328 and 37 more].